Superoxides
Cavia porcellus, Comparative Toxicogenomics Database, MeSH D013481

Interactions in context:
- GSTM1 protein results in decreased susceptibility to Superoxides (PMID 10661898)
- [SOD2 protein results in increased metabolism of Superoxides] which results in increased chemical synthesis of Hydrogen Peroxide (PMID 3016093)
- SOD2 results in increased metabolism of Superoxides (PMID 3016093)
